Pepd (MGI:MGI:97542)
GO-CAM causal activity model. Organism: Mus musculus.

Annotated activities:
- Pepd has peptidase activity [PMID 4187938]